PR:000035423
Homo sapiens, iPTMnet

Substrates (phosphorylation sites) (1):
- BUB1 (BUB1 mitotic checkpoint serine/threonine kinase): S314 (PRO); PMID 22071147, 22099307
